Regulated entity: RPS6KB2
Type: protein
Organism: Homo sapiens
Identifier: Q9UBS0
Protein name: Ribosomal protein S6 kinase beta-2

Curated causal relations that act on it:
1. MTOR (Serine/threonine-protein kinase mTOR) up-regulates RPS6KB2 by phosphorylation; acting in mTORC1.
  Evidence (PMID 17510057; Homo sapiens): In response to insulin and nutrients, mtorc1, consisting of mtor, raptor (regulatory-associated protein of mtor), and mlst8, is activated and phosphorylates eukaryotic initiation factor 4e-binding protein (4ebp) and p70 s6 kinase to promote protein synthesis and cell size.
  Evidence (PMID 23486913; Homo sapiens; mTORC1 phosphorylation of EIF4EBP1 causes dissociation of the complex allowing EIF4G1/EIF4G3 to bind and consequent initiation of translation.): These results indicate that arg, leu, and gln act coordinately to stimulate proliferation of ptr cells through activation of the mtor-rps6k-rps6-eif4ebp1 signal transduction pathway.
2. MTOR (Serine/threonine-protein kinase mTOR) up-regulates the activity of RPS6KB2 by phosphorylation at Ser370 (TRQTPVDsPDDTALS), Thr388 (NQAFLGFtYVAPSVL), Thr228 (HEGAVTHtFCGTIEY).
  Evidence (PMID 11733037; in vitro): In vitro phosphorylation and activation of p70β by mTOR and PDK1. replacement of Ser383 to Gly (S383G) reduced but still retained nearly half of the kinase activity of the wild-type.
  Evidence (PMID 11733037; in vitro): In vitro phosphorylation and activation of p70β by mTOR and PDK1. We observed that the replacement of either Thr241 or Thr401 to Ala in p70β1(T241A, T401A) severely decreased the kinase activity.
3. PDPK1 (3-phosphoinositide-dependent protein kinase 1) up-regulates the activity of RPS6KB2 by phosphorylation at Thr388 (NQAFLGFtYVAPSVL), Ser370 (TRQTPVDsPDDTALS), Thr228 (HEGAVTHtFCGTIEY).
  Evidence (PMID 11733037; in vitro): Mutational analysis revealed that the phosphorylation of Thr241 and Thr401 in p70beta1 was indispensable for the kinase activity. In contrast, a p70beta1 mutant in which Ser383 was substituted with Gly (S383G) still retained nearly the half maximal activity. Sequential phosphorylation of wild-type and S383G mutant of p70beta1 with mTOR and 3-phosphoinositide-dependent protein kinase 1 (PDK1) in vitro synergistically activated their kinase activities.
4. PDPK1 (3-phosphoinositide-dependent protein kinase 1) up-regulates RPS6KB2 by phosphorylation at Thr228 (HEGAVTHtFCGTIEY).
  Evidence (PMID 15209375; Homo sapiens): A regulatory link between p70s6k and pkb was demonstrated, as pdk1 was found to selectively phosphorylate p70s6k at thr229. More importantly, pdk1 activated p70s6k in vitro and in vivo, whereas the catalytically inactive pdk1 blocked insulin-induced activation of p70s6k. one of the most studied signalling events controlled by ptdins(3,4,5)p3, comprises the activation of a group of agc family protein kinases, including isoforms of protein kinase b (pkb)/akt, p70 ribosomal s6 kinase (s6k), serum- and glucocorticoid-induced protein kinase (sgk) and protein kinase c (pkc), which play crucial roles in regulating physiological processes relevant to metabolism, growth, proliferation and survival. Here, we review recent biochemical, genetic and structural studies on the 3-phosphoinositide-dependent protein kinase-1 (pdk1), which phosphorylates and activates the agc kinase members regulated by pi 3-kinase. We also discuss whether inhibitors of pdk1 might have chemotherapeutic potential in the treatment of cancers in which the pdk1-regulated agc kinases are constitutively activated.
  Evidence (PMID 9445476; Homo sapiens): A regulatory link between p70s6k and pkb was demonstrated, as pdk1 was found to selectively phosphorylate p70s6k at thr229. More importantly, pdk1 activated p70s6k in vitro and in vivo, whereas the catalytically inactive pdk1 blocked insulin-induced activation of p70s6k. one of the most studied signalling events controlled by ptdins(3,4,5)p3, comprises the activation of a group of agc family protein kinases, including isoforms of protein kinase b (pkb)/akt, p70 ribosomal s6 kinase (s6k), serum- and glucocorticoid-induced protein kinase (sgk) and protein kinase c (pkc), which play crucial roles in regulating physiological processes relevant to metabolism, growth, proliferation and survival. Here, we review recent biochemical, genetic and structural studies on the 3-phosphoinositide-dependent protein kinase-1 (pdk1), which phosphorylates and activates the agc kinase members regulated by pi 3-kinase. We also discuss whether inhibitors of pdk1 might have chemotherapeutic potential in the treatment of cancers in which the pdk1-regulated agc kinases are constitutively activated.
5. mTORC1 (complex: MTOR, RPTOR, DEPTOR, AKT1S1, MLST8) up-regulates RPS6KB2 by phosphorylation.
  Evidence (PMID 17510057; Homo sapiens): In response to insulin and nutrients, mtorc1, consisting of mtor, raptor (regulatory-associated protein of mtor), and mlst8, is activated and phosphorylates eukaryotic initiation factor 4e-binding protein (4ebp) and p70 s6 kinase to promote protein synthesis and cell size.
6. TSC2 (Tuberin) down-regulates RPS6KB2 (indirect).
  Evidence (PMID 12172553; Homo sapiens): Here, we show that tsc1-tsc2 inhibits the p70 ribosomal protein s6 kinase 1 (an activator of translation) and activates the eukaryotic initiation factor 4e binding protein 1 (4e-bp1, an inhibitor of translational initiation).
7. PRKCA (Protein kinase C alpha type) acts, with unknown effect, on RPS6KB2 by phosphorylation at Ser473 (PPSGTKKsKRGRGRP).
  Evidence (PMID 12529391; Homo sapiens): Pkc-mediated phosphorylation at s486 does not affect s6k activity but eliminates the function of its nuclear localization signal and causes retention of an activated form of the kinase in the cytoplasm.
8. PRKCB (Protein kinase C beta type) acts, with unknown effect, on RPS6KB2 by phosphorylation at Ser473 (PPSGTKKsKRGRGRP).
  Evidence (PMID 12529391; Homo sapiens): Pkc-mediated phosphorylation at s486 does not affect s6k activity but eliminates the function of its nuclear localization signal and causes retention of an activated form of the kinase in the cytoplasm.
9. PRKCD (Protein kinase C delta type) acts, with unknown effect, on RPS6KB2 by phosphorylation at Ser473 (PPSGTKKsKRGRGRP).
  Evidence (PMID 12529391; Homo sapiens): Pkc-mediated phosphorylation at s486 does not affect s6k activity but eliminates the function of its nuclear localization signal and causes retention of an activated form of the kinase in the cytoplasm.
10. PRKCE (Protein kinase C epsilon type) acts, with unknown effect, on RPS6KB2 by phosphorylation at Ser473 (PPSGTKKsKRGRGRP).
  Evidence (PMID 12529391; Homo sapiens): Pkc-mediated phosphorylation at s486 does not affect s6k activity but eliminates the function of its nuclear localization signal and causes retention of an activated form of the kinase in the cytoplasm.
11. PRKCG (Protein kinase C gamma type) acts, with unknown effect, on RPS6KB2 by phosphorylation at Ser473 (PPSGTKKsKRGRGRP).
  Evidence (PMID 12529391; Homo sapiens): Pkc-mediated phosphorylation at s486 does not affect s6k activity but eliminates the function of its nuclear localization signal and causes retention of an activated form of the kinase in the cytoplasm.
12. SRC (Proto-oncogene tyrosine-protein kinase Src) acts, with unknown effect, on RPS6KB2 by phosphorylation at Tyr45 (GLEPVGHyEEVELTE).
  Evidence (PMID 16640565; Homo sapiens): Src kinase phosphorylates s6k in the n-terminus. tyrosine y39/45 in s6k1/2 is a substrate for src kinase in vitro. tyrosine y39/45 in s6k1/2 is a substrate for src kinase in vivo.